Pathway figure: Rewired glycolysis and pentose phosphate pathway in HCC
Paper: Metabolic reprogramming in hepatocellular carcinoma: mechanisms and therapeutic implications. Sujin Park, et al. Exp Mol Med. 2025 Mar;57(3). PMC11958682, F1
Candidate Homo sapiens genes, from OCR of the figure and alias matching: SLC2A1, HK1, GCK, HK2, HK3, ATP8A2, G6PD, UBL4A, WDTC1, DECR1, RPIA, TKT, DDR2, PAEP, PREP, PTPN22, PKM, PKLR, LDHA, LDHB, LDHC

Caption: The significant shift in glucose metabolism within HCC cells, characterized by upregulated expression of key enzymes that enhance glucose uptake and utilization. These changes include increased levels of GLUT1 and HK2, which elevate glucose uptake; PKM2, which increases augments pyruvate formation; and LDH, which facilitates the conversion of pyruvate to lactate, supporting anaerobic glycolysis. The diagram also highlights the activation of the PPP, a crucial metabolic pathway that provides R5P for nucleotide synthesis and NADPH for lipid synthesis and antioxidant defense. In HCC, the PPP is often enhanced, as indicated by increased activity of enzymes such as G6PD and TKT. Enzymes with increased expression in HCC are marked in red, denoting their upregulation and pivotal roles in cancer metabolism
